Pathway: Chemical carcinogenesis - reactive oxygen species - Homo sapiens (human)
KEGG pathway hsa05208
Organism: Homo sapiens (human) (Eukaryotes > Animals > Mammals > Primates)
Class: Human Diseases > Cancer: overview

It is well established that cancer is a multi-step process which involves initiation, promotion and progression. Chemical carcinogens can alter any of these processes to induce their carcinogenic effects. In the majority of instances, chemical carcinogens, directly or after xenobiotic metabolism, induce DNA damage and act in a 'genotoxic' manner. There is, however, a group of carcinogens that induce cancer via nongenotoxic mechanisms. The biochemical modes of action for nongenotoxic carcinogens are diverse, one example of which is induction of oxidative stress. Trace metals and organic xenobiotics are typical classes of environmental pollutants with prooxidant effects. Trace metals generate reactive oxygen species (ROS) depending on their ability to lose electrons and catalyze Haber Weiss and Fenton reactions. ROS are also generated due to induction of various cytochrome P450 isoenzymes during detoxification of chemical carcinogens. Increased ROS generation often has been linked to DNA damage that can lead to mutations and may, therefore, play an important role in the initiation and progression of multistage carcinogenesis. Besides causing DNA damage, ROS further induce multiple intracellular signaling pathways, notably NF-kappa B, JNK/SAPK/p38, as well as Erk/MAPK. These signaling routes can lead to transcriptional induction of target genes that could promote proliferation or confer apoptosis resistance to exposed cells.

Interactions and regulation
- Key: -> activation, -| inhibition, => induced expression, =| repressed expression, --- binding, -+- dissociation, ..> indirect effect, -/- lost interaction, ... state change.
- Methanearsonous acid -| SDHA group (SDHA, SDHB, SDHC, SDHD); COX6B2 group (COX6B2, COX4I1, COX5B, COX6A1, COX6A2, COX6B1, COX6C, COX7A1, COX7A2, COX7B, COX7C, COX8A, COX7B2, COX8C, COX4I2, COX7A2L, COX5A, MT-CO1, MT-CO2, MT-CO3)
- Dimethylarsinous acid -| SDHA group
- Cadmium -| UQCR11 group (UQCR11, CYC1, UQCRQ, UQCR10, UQCRHL, UQCRB, UQCRC1, UQCRC2, UQCRFS1, UQCRH, MT-CYB)
- Cadmium =| SOD1 (indirect effect)
- DDT -| SOD1 (indirect effect)
- Lead -| SOD1; CAT
- Benzo[a]pyrene -> AHR
- AHR => CYP1A1; CYP1B1
- 2,3,7,8-Tetrachlorodibenzodioxin -> AHR
- 2,2',4,4'-Tetrabromodiphenyl ether => the complex of NOX4 + CYBA (indirect effect)
- the complex of NOX4 + CYBA -> Superoxide
- 4-(N-Nitrosomethylamino)-1-(3-pyridyl)-1-butanone => the complex of CYBA + NCF1 + NCF2 + NOX1 (indirect effect)
- the complex of CYBA + NCF1 + NCF2 + NOX1 -> Superoxide
- EGF -> EGFR
- EGFR -> GRB2; PIK3CA group (PIK3CA, PIK3CB, PIK3CD, PIK3R1, PIK3R2, PIK3R3)
- GRB2 -> SOS1/SOS2
- SOS1/SOS2 -> HRAS/KRAS/NRAS
- HRAS/KRAS/NRAS -> ARAF/RAF1/BRAF; MAPK14 group (MAPK14, MAPK11, MAPK13, MAPK12)
- ARAF/RAF1/BRAF -> MAP2K1/MAP2K2 (phosphorylation)
- MAP2K1/MAP2K2 -> MAPK1/MAPK3 (phosphorylation)
- MAPK1/MAPK3 -> FOS/JUN
- MAPK14 group -> FOS/JUN
- PIK3CA group -> RAC1
- PIK3CA group -> Phosphatidylinositol-3,4,5-trisphosphate
- RAC1 -> the complex of CYBA + NCF1 + NCF2 + NOX1
- Phosphatidylinositol-3,4,5-trisphosphate -| PTEN (dephosphorylation)
- Phosphatidylinositol-3,4,5-trisphosphate -> AKT3/AKT1/AKT2; PDPK1
- AKT3/AKT1/AKT2 -| FOXO3; BAD (phosphorylation)
- PDPK1 -> AKT3/AKT1/AKT2 (phosphorylation)
- HGF -> MET
- MET -> PIK3CA group; GRB2
- Benzo[a]pyrene => the complex of CYBA + NCF1 + NCF2 + NOX1 (indirect effect)
- Reactive oxygen species -| PTEN; PTPN1; ACP1/PTPN11/PTPRJ; KEAP1
- Reactive oxygen species -> MAP3K5; CHUK/IKBKB/IKBKG; PLD1/PLD2; MAP3K14; HIF1A
- MAP3K5 -> MAP2K7/MAP2K4; MAPK14 group
- MAP2K7/MAP2K4 -> MAPK8/MAPK9/MAPK10 (phosphorylation)
- MAPK8/MAPK9/MAPK10 -> FOS/JUN
- PTPN1 -| MET (dephosphorylation)
- ACP1/PTPN11/PTPRJ -| SRC; PTK2
- SRC -> ABL1/ABL2
- SRC -> PRKCD (phosphorylation)
- PRKCD -> PRKD3/PRKD2/PRKD1 (phosphorylation)
- PRKD3/PRKD2/PRKD1 -> CHUK/IKBKB/IKBKG
- CHUK/IKBKB/IKBKG phosphorylates NFKBIA
- ABL1/ABL2 -> PRKD3/PRKD2/PRKD1 (phosphorylation)
- MAP3K14 -> NFKB1/RELA
- PLD1/PLD2 -> PRKD3/PRKD2/PRKD1
- KEAP1 -| NFE2L2
- NFE2L2 => NQO1; HMOX1; AKR1A1 group (AKR1A1, AKR1C4, AKR1C1, AKR1C2, AKR1C3)
- the complex of HIF1A + ARNT => VEGFA

Genes
- AKT3 (10000): AKT serine/threonine kinase 3 [K04456; EC 2.7.11.1]
- NDUFC2-KCTD14 (100532726): NDUFC2-KCTD14 readthrough [K03968]
- PPIF (10105): peptidylprolyl isomerase F [K09565; EC 5.2.1.8]
- AKR1A1 (10327): aldo-keto reductase family 1 member A1 [K00002; EC 1.1.1.2]
- ATP5PD (10476): ATP synthase peripheral stalk subunit d [K02138]
- 107984365: cytochrome c oxidase subunit NDUFA4-like [K03948]
- SLC26A1 (10861): solute carrier family 26 member 1 [K14700]
- UQCR11 (10975): ubiquinol-cytochrome c reductase, complex III subunit XI [K00420]
- P3R3URF-PIK3R3 (110117499): P3R3URF-PIK3R3 readthrough [K02649]
- AKR1C4 (1109): aldo-keto reductase family 1 member C4 [K00037; EC 1.1.1.50, 1.1.1.357, 1.1.1.225]
- CHUK (1147): component of inhibitor of nuclear factor kappa B kinase complex [K04467; EC 2.7.11.10]
- SLC26A9 (115019): solute carrier family 26 member 9 [K14706]
- GSTO2 (119391): glutathione S-transferase omega 2 [K00799; EC 2.5.1.18]
- COX6B2 (125965): cytochrome c oxidase subunit 6B2 [K02267]
- NDUFA11 (126328): NADH:ubiquinone oxidoreductase subunit A11 [K03956]
- COX4I1 (1327): cytochrome c oxidase subunit 4I1 [K02263]
- COX5B (1329): cytochrome c oxidase subunit 5B [K02265]
- COX6A1 (1337): cytochrome c oxidase subunit 6A1 [K02266]
- COX6A2 (1339): cytochrome c oxidase subunit 6A2 [K02266]
- COX6B1 (1340): cytochrome c oxidase subunit 6B1 [K02267]
- COX6C (1345): cytochrome c oxidase subunit 6C [K02268]
- COX7A1 (1346): cytochrome c oxidase subunit 7A1 [K02270]
- COX7A2 (1347): cytochrome c oxidase subunit 7A2 [K02270]
- COX7B (1349): cytochrome c oxidase subunit 7B [K02271]
- COX7C (1350): cytochrome c oxidase subunit 7C [K02272]
- COX8A (1351): cytochrome c oxidase subunit 8A [K02273]
- MAPK14 (1432): mitogen-activated protein kinase 14 [K04441; EC 2.7.11.24]
- CYBA (1535): cytochrome b-245 alpha chain [K08009]
- CYC1 (1537): cytochrome c1 [K00413]
- CYP1A1 (1543): cytochrome P450 family 1 subfamily A member 1 [K07408; EC 1.14.14.1]
- CYP1A2 (1544): cytochrome P450 family 1 subfamily A member 2 [K07409; EC 1.14.14.1]
- CYP1B1 (1545): cytochrome P450 family 1 subfamily B member 1 [K07410; EC 1.14.14.1]
- CYP2E1 (1571): cytochrome P450 family 2 subfamily E member 1 [K07415; EC 1.14.14.-]
- CYP2F1 (1572): cytochrome P450 family 2 subfamily F member 1 [K07416; EC 1.14.14.1]
- AKR1C1 (1645): aldo-keto reductase family 1 member C1 [K00089, K00212; EC 1.1.1.213, 1.1.1.357, 1.1.1.149, 1.1.1.357, 1.3.1.20]
- AKR1C2 (1646): aldo-keto reductase family 1 member C2 [K00089; EC 1.1.1.213, 1.1.1.357]
- COX7B2 (170712): cytochrome c oxidase subunit 7B2 [K02271]
- NQO1 (1728): NAD(P)H quinone dehydrogenase 1 [K00355; EC 1.6.5.2]
- SLC26A2 (1836): solute carrier family 26 member 2 [K14701]
- EGF (1950): epidermal growth factor [K04357]
- EGFR (1956): epidermal growth factor receptor [K04361; EC 2.7.10.1]
- AHR (196): aryl hydrocarbon receptor [K09093]
- EPHX1 (2052): epoxide hydrolase 1 [K01253; EC 3.3.2.9]
- EPHX2 (2053): epoxide hydrolase 2 [K08726; EC 3.3.2.10, 3.1.3.76]
- AKT1 (207): AKT serine/threonine kinase 1 [K04456; EC 2.7.11.1]
- AKT2 (208): AKT serine/threonine kinase 2 [K04456; EC 2.7.11.1]
- GSTA5 (221357): glutathione S-transferase alpha 5 [K00799; EC 2.5.1.18]
- FOXO3 (2309): forkhead box O3 [K09408]
- FOS (2353): Fos proto-oncogene, AP-1 transcription factor subunit [K04379]
- PRKD3 (23683): protein kinase D3 [K06070; EC 2.7.11.13]
- ABL1 (25): ABL proto-oncogene 1, non-receptor tyrosine kinase [K06619; EC 2.7.10.2]
- EPHX4 (253152): epoxide hydrolase 4 [K22369; EC 3.3.-.-]
- GSTT4 (25774): glutathione S-transferase theta 4 [K00799; EC 2.5.1.18]
- PRKD2 (25865): protein kinase D2 [K06070; EC 2.7.11.13]
- ABL2 (27): ABL proto-oncogene 2, non-receptor tyrosine kinase [K08887; EC 2.7.10.2]
- NOX1 (27035): NADPH oxidase 1 [K08008]
- UQCRQ (27089): ubiquinol-cytochrome c reductase complex III subunit VII [K00418]
- GRB2 (2885): growth factor receptor bound protein 2 [K04364]
- SLC25A4 (291): solute carrier family 25 member 4 [K05863]
- SLC25A5 (292): solute carrier family 25 member 5 [K05863]
- SLC25A6 (293): solute carrier family 25 member 6 [K05863]
- GSTA1 (2938): glutathione S-transferase alpha 1 [K00799; EC 2.5.1.18]
- GSTA2 (2939): glutathione S-transferase alpha 2 [K00799; EC 2.5.1.18]
- GSTA3 (2940): glutathione S-transferase alpha 3 [K00799; EC 2.5.1.18]
- GSTA4 (2941): glutathione S-transferase alpha 4 [K00799; EC 2.5.1.18]
- GSTM1 (2944): glutathione S-transferase mu 1 [K00799; EC 2.5.1.18]
- GSTM2 (2946): glutathione S-transferase mu 2 [K00799; EC 2.5.1.18]
- GSTM3 (2947): glutathione S-transferase mu 3 [K00799; EC 2.5.1.18]
- GSTM4 (2948): glutathione S-transferase mu 4 [K00799; EC 2.5.1.18]
- GSTM5 (2949): glutathione S-transferase mu 5 [K00799; EC 2.5.1.18]
- GSTT1 (2952): glutathione S-transferase theta 1 [K00799; EC 2.5.1.18]
- GSTT2 (2953): glutathione S-transferase theta 2 (gene/pseudogene) [K00799; EC 2.5.1.18]
- UQCR10 (29796): ubiquinol-cytochrome c reductase, complex III subunit X [K00419]
- HGF (3082): hepatocyte growth factor [K05460]
- HIF1A (3091): hypoxia inducible factor 1 subunit alpha [K08268]
- HMOX1 (3162): heme oxygenase 1 [K00510; EC 1.14.14.18]
- HRAS (3265): HRas proto-oncogene, GTPase [K02833]
- AKR1C8 (340811): aldo-keto reductase family 1 member C8 [K04119; EC 1.1.1.51, 1.1.1.188, 1.1.1.213, 1.1.1.357]
- COX8C (341947): cytochrome c oxidase subunit 8C [K02273]
- IKBKB (3551): inhibitor of nuclear factor kappa B kinase subunit beta [K07209; EC 2.7.11.10]
- ARAF (369): A-Raf proto-oncogene, serine/threonine kinase [K08845; EC 2.7.11.1]
- JUN (3725): Jun proto-oncogene, AP-1 transcription factor subunit [K04448]
- NDUFS7 (374291): NADH:ubiquinone oxidoreductase core subunit S7 [K03940; EC 7.1.1.2]
- KRAS (3845): KRAS proto-oncogene, GTPase [K07827]
- LPO (4025): lactoperoxidase [K12550; EC 1.11.1.7]
- ARNT (405): aryl hydrocarbon receptor nuclear translocator [K09097]
- MAP3K5 (4217): mitogen-activated protein kinase kinase kinase 5 [K04426; EC 2.7.11.25]
- MET (4233): MET proto-oncogene, receptor tyrosine kinase [K05099; EC 2.7.10.1]
- MGST1 (4257): microsomal glutathione S-transferase 1 [K00799; EC 2.5.1.18]
- MGST2 (4258): microsomal glutathione S-transferase 2 [K00799; EC 2.5.1.18]
- MGST3 (4259): microsomal glutathione S-transferase 3 [K00799; EC 2.5.1.18]
- UQCRHL (440567): ubiquinol-cytochrome c reductase hinge protein like [K00416]
- MT-ATP6 (4508): ATP synthase F0 subunit 6 [K02126]
- MT-ATP8 (4509): ATP synthase F0 subunit 8 [K02125]
- MT-CO1 (4512): cytochrome c oxidase subunit I [K02256; EC 7.1.1.9]
- MT-CO2 (4513): cytochrome c oxidase subunit II [K02261]
- MT-CO3 (4514): cytochrome c oxidase subunit III [K02262]
- MT-CYB (4519): cytochrome b [K00412]
- MT-ND1 (4535): NADH dehydrogenase subunit 1 [K03878; EC 7.1.1.2]
- MT-ND2 (4536): NADH dehydrogenase subunit 2 [K03879; EC 7.1.1.2]
- MT-ND3 (4537): NADH dehydrogenase subunit 3 [K03880; EC 7.1.1.2]
- MT-ND4 (4538): NADH dehydrogenase subunit 4 [K03881; EC 7.1.1.2]
- MT-ND4L (4539): NADH dehydrogenase subunit 4L [K03882; EC 7.1.1.2]
- MT-ND5 (4540): NADH dehydrogenase subunit 5 [K03883; EC 7.1.1.2]
- MT-ND6 (4541): NADH dehydrogenase subunit 6 [K03884; EC 7.1.1.2]
- NCF2 (4688): neutrophil cytosolic factor 2 [K08010]
- NDUFA1 (4694): NADH:ubiquinone oxidoreductase subunit A1 [K03945]
- NDUFA2 (4695): NADH:ubiquinone oxidoreductase subunit A2 [K03946]
- NDUFA3 (4696): NADH:ubiquinone oxidoreductase subunit A3 [K03947]
- COXFA4 (4697): cytochrome c oxidase associated subunit FA4 [K03948]
- NDUFA5 (4698): NADH:ubiquinone oxidoreductase subunit A5 [K03949]
- NDUFA6 (4700): NADH:ubiquinone oxidoreductase subunit A6 [K03950]
- NDUFA7 (4701): NADH:ubiquinone oxidoreductase subunit A7 [K03951]
- NDUFA8 (4702): NADH:ubiquinone oxidoreductase subunit A8 [K03952]
- NDUFA9 (4704): NADH:ubiquinone oxidoreductase subunit A9 [K03953]
- NDUFA10 (4705): NADH:ubiquinone oxidoreductase subunit A10 [K03954]
- NDUFAB1 (4706): NADH:ubiquinone oxidoreductase subunit AB1 [K03955]
- NDUFB1 (4707): NADH:ubiquinone oxidoreductase subunit B1 [K03957]
- NDUFB2 (4708): NADH:ubiquinone oxidoreductase subunit B2 [K03958]
- NDUFB3 (4709): NADH:ubiquinone oxidoreductase subunit B3 [K03959]
- NDUFB4 (4710): NADH:ubiquinone oxidoreductase subunit B4 [K03960]
- NDUFB5 (4711): NADH:ubiquinone oxidoreductase subunit B5 [K03961]
- NDUFB6 (4712): NADH:ubiquinone oxidoreductase subunit B6 [K03962]
- NDUFB7 (4713): NADH:ubiquinone oxidoreductase subunit B7 [K03963]
- NDUFB8 (4714): NADH:ubiquinone oxidoreductase subunit B8 [K03964]
- NDUFB9 (4715): NADH:ubiquinone oxidoreductase subunit B9 [K03965]
- NDUFB10 (4716): NADH:ubiquinone oxidoreductase subunit B10 [K03966]
- NDUFC1 (4717): NADH:ubiquinone oxidoreductase subunit C1 [K03967]
- NDUFC2 (4718): NADH:ubiquinone oxidoreductase subunit C2 [K03968]
- NDUFS1 (4719): NADH:ubiquinone oxidoreductase core subunit S1 [K03934; EC 7.1.1.2]
- NDUFS2 (4720): NADH:ubiquinone oxidoreductase core subunit S2 [K03935; EC 7.1.1.2]
- NDUFS3 (4722): NADH:ubiquinone oxidoreductase core subunit S3 [K03936; EC 7.1.1.2]
- NDUFV1 (4723): NADH:ubiquinone oxidoreductase core subunit V1 [K03942; EC 7.1.1.2]
- NDUFS4 (4724): NADH:ubiquinone oxidoreductase subunit S4 [K03937]
- NDUFS5 (4725): NADH:ubiquinone oxidoreductase subunit S5 [K03938]
- NDUFS6 (4726): NADH:ubiquinone oxidoreductase subunit S6 [K03939]
- NDUFS8 (4728): NADH:ubiquinone oxidoreductase core subunit S8 [K03941; EC 7.1.1.2]
- NDUFV2 (4729): NADH:ubiquinone oxidoreductase core subunit V2 [K03943; EC 7.1.1.2]
- NDUFV3 (4731): NADH:ubiquinone oxidoreductase subunit V3 [K03944]
- NFE2L2 (4780): NFE2 like bZIP transcription factor 2 [K05638]
- NFKB1 (4790): nuclear factor kappa B subunit 1 [K02580]
- NFKBIA (4792): NFKB inhibitor alpha [K04734]
- NRAS (4893): NRAS proto-oncogene, GTPase [K07828]
- ATP5F1A (498): ATP synthase F1 subunit alpha [K02132]
- NOX4 (50507): NADPH oxidase 4 [K21423; EC 1.6.3.-]
- ATP5F1B (506): ATP synthase F1 subunit beta [K02133; EC 7.1.2.2]
- ATP5F1C (509): ATP synthase F1 subunit gamma [K02136]
- NDUFA13 (51079): NADH:ubiquinone oxidoreductase subunit A13 [K11353]
- ATP5F1D (513): ATP synthase F1 subunit delta [K02134]
- ATP5F1E (514): ATP synthase F1 subunit epsilon [K02135]
- ATP5PB (515): ATP synthase peripheral stalk-membrane subunit b [K02127]
- ATP5MC1 (516): ATP synthase membrane subunit c locus 1 [K02128]
- ATP5MC2 (517): ATP synthase membrane subunit c locus 2 [K02128]
- PDPK1 (5170): 3-phosphoinositide dependent protein kinase 1 [K06276; EC 2.7.11.1]
- ATP5MC3 (518): ATP synthase membrane subunit c locus 3 [K02128]
- ACP1 (52): acid phosphatase 1 [K14394; EC 3.1.3.2, 3.1.3.48]
- ATP5PF (522): ATP synthase peripheral stalk subunit F6 [K02131]
- PIK3CA (5290): phosphatidylinositol-4,5-bisphosphate 3-kinase catalytic subunit alpha [K00922; EC 2.7.1.153]
- PIK3CB (5291): phosphatidylinositol-4,5-bisphosphate 3-kinase catalytic subunit beta [K00922; EC 2.7.1.153]
- PIK3CD (5293): phosphatidylinositol-4,5-bisphosphate 3-kinase catalytic subunit delta [K00922; EC 2.7.1.153]
- PIK3R1 (5295): phosphoinositide-3-kinase regulatory subunit 1 [K02649]
- PIK3R2 (5296): phosphoinositide-3-kinase regulatory subunit 2 [K02649]
- PLD1 (5337): phospholipase D1 [K01115; EC 3.1.4.4]
- PLD2 (5338): phospholipase D2 [K01115; EC 3.1.4.4]
- ATP5PO (539): ATP synthase peripheral stalk subunit OSCP [K02137]
- NDUFB11 (54539): NADH:ubiquinone oxidoreductase subunit B11 [K11351]
- PRKCD (5580): protein kinase C delta [K06068; EC 2.7.11.13]
- PRKD1 (5587): protein kinase D1 [K06070; EC 2.7.11.13]
- MAPK1 (5594): mitogen-activated protein kinase 1 [K04371; EC 2.7.11.24]
- MAPK3 (5595): mitogen-activated protein kinase 3 [K04371; EC 2.7.11.24]
- NDUFA12 (55967): NADH:ubiquinone oxidoreductase subunit A12 [K11352]
- MAPK8 (5599): mitogen-activated protein kinase 8 [K04440; EC 2.7.11.24]
- MAPK11 (5600): mitogen-activated protein kinase 11 [K04441; EC 2.7.11.24]
- MAPK9 (5601): mitogen-activated protein kinase 9 [K04440; EC 2.7.11.24]
- MAPK10 (5602): mitogen-activated protein kinase 10 [K04440; EC 2.7.11.24]
- MAPK13 (5603): mitogen-activated protein kinase 13 [K04441; EC 2.7.11.24]
- MAP2K1 (5604): mitogen-activated protein kinase kinase 1 [K04368; EC 2.7.12.2]
- MAP2K2 (5605): mitogen-activated protein kinase kinase 2 [K04369; EC 2.7.12.2]
- MAP2K7 (5609): mitogen-activated protein kinase kinase 7 [K04431; EC 2.7.12.2]
- COXFA4L2 (56901): cytochrome c oxidase hypoxia associated subunit FA4L2 [K03948]
- BAD (572): BCL2 associated agonist of cell death [K02158]
- PTEN (5728): phosphatase and tensin homolog [K01110; EC 3.1.3.16, 3.1.3.48, 3.1.3.67]
- AS3MT (57412): arsenite methyltransferase [K07755; EC 2.1.1.137]
- PTK2 (5747): protein tyrosine kinase 2 [K05725; EC 2.7.10.2]
- PTPN1 (5770): protein tyrosine phosphatase non-receptor type 1 [K05696; EC 3.1.3.48]
- PTPN11 (5781): protein tyrosine phosphatase non-receptor type 11 [K07293; EC 3.1.3.48]
- PTPRJ (5795): protein tyrosine phosphatase receptor type J [K05698; EC 3.1.3.48]
- RAC1 (5879): Rac family small GTPase 1 [K04392]
- RAF1 (5894): Raf-1 proto-oncogene, serine/threonine kinase [K04366; EC 2.7.11.1]
- RELA (5970): RELA proto-oncogene, NF-kB subunit [K04735]
- MAPK12 (6300): mitogen-activated protein kinase 12 [K04441; EC 2.7.11.24]
- SDHA (6389): succinate dehydrogenase complex flavoprotein subunit A [K00234; EC 1.3.5.1]
- SDHB (6390): succinate dehydrogenase complex iron sulfur subunit B [K00235; EC 1.3.5.1]
- SDHC (6391): succinate dehydrogenase complex subunit C [K00236]
- SDHD (6392): succinate dehydrogenase complex subunit D [K00237]
- MAP2K4 (6416): mitogen-activated protein kinase kinase 4 [K04430; EC 2.7.12.2]
- SLC26A6 (65010): solute carrier family 26 member 6 [K14704]
- NCF1 (653361): neutrophil cytosolic factor 1 [K08011]
- GSTT2B (653689): glutathione S-transferase theta 2B [K00799; EC 2.5.1.18]
- SOD1 (6647): superoxide dismutase 1 [K04565; EC 1.15.1.1]
- SOD2 (6648): superoxide dismutase 2 [K04564; EC 1.15.1.1]
- SOS1 (6654): SOS Ras/Rac guanine nucleotide exchange factor 1 [K03099]
- SOS2 (6655): SOS Ras/Rho guanine nucleotide exchange factor 2 [K03099]
- SRC (6714): SRC proto-oncogene, non-receptor tyrosine kinase [K05704; EC 2.7.10.2]
- BRAF (673): B-Raf proto-oncogene, serine/threonine kinase [K04365; EC 2.7.11.1]
- UQCRB (7381): ubiquinol-cytochrome c reductase binding protein [K00417]
- UQCRC1 (7384): ubiquinol-cytochrome c reductase core protein 1 [K00414]
- UQCRC2 (7385): ubiquinol-cytochrome c reductase core protein 2 [K00415]
- UQCRFS1 (7386): ubiquinol-cytochrome c reductase, Rieske iron-sulfur polypeptide 1 [K00411; EC 7.1.1.8]
- UQCRH (7388): ubiquinol-cytochrome c reductase hinge protein [K00416]
- VDAC1 (7416): voltage dependent anion channel 1 [K05862]
- VDAC2 (7417): voltage dependent anion channel 2 [K15040]
- VDAC3 (7419): voltage dependent anion channel 3 [K15041]
- VEGFA (7422): vascular endothelial growth factor A [K05448]
- EPHX3 (79852): epoxide hydrolase 3 [K22368; EC 3.3.2.10]
- SLC25A31 (83447): solute carrier family 25 member 31 [K05863]
- CAT (847): catalase [K03781; EC 1.11.1.6]
- COX4I2 (84701): cytochrome c oxidase subunit 4I2 [K02263]
- PIK3R3 (8503): phosphoinositide-3-kinase regulatory subunit 3 [K02649]
- IKBKG (8517): inhibitor of nuclear factor kappa B kinase regulatory subunit gamma [K07210]
- AKR1C3 (8644): aldo-keto reductase family 1 member C3 [K04119; EC 1.1.1.51, 1.1.1.188, 1.1.1.213, 1.1.1.357]
- CBR1 (873): carbonyl reductase 1 [K00079; EC 1.1.1.184, 1.1.1.189, 1.1.1.197]
- MAP3K14 (9020): mitogen-activated protein kinase kinase kinase 14 [K04466; EC 2.7.11.25]
- COX7A2L (9167): cytochrome c oxidase subunit 7A2 like [K02270]
- COX5A (9377): cytochrome c oxidase subunit 5A [K02264]
- GSTO1 (9446): glutathione S-transferase omega 1 [K00799; EC 2.5.1.18]
- KEAP1 (9817): kelch like ECH associated protein 1 [K10456]

Compounds on the reference map, across all species
H2O; NAD+; NADPH; NADP+; Oxygen; S-Adenosyl-L-methionine; S-Adenosyl-L-homocysteine; Iron; Hydrogen peroxide; Glutathione; Copper; Acetaldehyde; Glutathione disulfide; Phenol; Nickel; Ethanol; p-Benzoquinone; Hydroquinone; Superoxide; Estradiol-17beta; Benzene; Cadmium; Benzene oxide; p-Benzosemiquinone; Pentachlorophenol; Benzene-1,2,4-triol; Tetrachlorohydroquinone; N-Hydroxy-4-aminobiphenyl; DDT; 2-Hydroxyestradiol; Semiquinone; Phosphatidylinositol-3,4,5-trisphosphate; Chromium; Arsenic; Lead; Methylarsonate; Methanearsonous acid; Cacodylate; Benzo[a]pyrene; 2,3,7,8-Tetrachlorodibenzodioxin; 4-Aminobiphenyl; 4-Hydroxy-17beta-estradiol; Benzo[a]pyrene-7,8-oxide; Benzo[a]pyrene-7,8-dihydrodiol; 2-Amino-1-methyl-6-phenylimidazo[4,5-b]pyridine; 4-(N-Nitrosomethylamino)-1-(3-pyridyl)-1-butanone; Hydroxyl radical; 2,2',4,4'-Tetrabromodiphenyl ether; Chloranil; Cobalt; Dimethylarsinous acid; 4-Nitrosobiphenyl; Hydronitroxide radical; Benzo[a]pyrene-7,8-diol; Benzo[a]pyrene-7,8-dione; 17beta-Estradiol-2,3-quinone; Reactive oxygen species

Network elements
- Lead to SOD/Cat-mediated ROS neutralization (N01389): Pb -| SOD1
- p,p'-DDT to SOD/Cat-mediated ROS neutralization (N01390): DDT -| SOD1
- Lead to SOD/Cat-mediated ROS neutralization (N01391): Pb -| CAT
- Arsenic to electron transfer in complex II (N01392): As -- AS3MT >> GSTO1 -> MMA -| CxII
- Arsenic to electron transfer in complex II (N01393): As -- AS3MT >> GSTO1 >> AS3MT -> DMA -| CxII
- Arsenic to electron transfer in complex IV (N01394): As -- AS3MT >> GSTO1 -> MMA -| CxIV
- Cadmium to electron transfer in complex III (N01395): Cd -| CxIII
- 4-Aminobiphenyl to CYP-mediated metabolism (N01396): 4-ABP -- CYP1A2 -> C03622 -> Cu -> Superoxide
- 4-Aminobiphenyl to CYP-mediated metabolism (N01397): 4-ABP -- CYP1A2 -> C03622 -> C20319 -> Superoxide
- Pentachlorophenol to CYP-mediated metabolism (N01398): PCP -- CYP1A2 -> TCHQ -> Superoxide
- Benzene to CYP-mediated metabolism (N01399): BZ -- (CYP2E1,CYP2F1) -> C01782 -> Phenol -- CYP2E1 -> HQ -> Cu -> Superoxide
- Benzene to CYP-mediated metabolism (N01400): BZ -- (CYP2E1,CYP2F1) -> C01782 -> Phenol -- CYP2E1 -> HQ -> C02389 -> Superoxide
- Benzo[a]pyrenre to CYP-mediated metabolism (N01401): B[a]P -- (CYP1A1,CYP1B1) >> EH >> AKR -> C22355 -> Semiquinone -> Superoxide
- 17beta-estradiol to CYP-mediated metabolism (N01404): E2 -- CYP1A1 >> LPO -> C05309 -> Superoxide
- 17beta-estradiol to CYP-mediated metabolism (N01405): E2 -- CYP1B1 >> LPO -> C05309 -> Superoxide
- Ethanol to CYP-mediated metabolism (N01406): Ethanol -- CYP2E1 -> (superoxide,OH,H2O2)
- Metals to JNK signaling pathway (N01407): Metals -> ROS -> MAP3K5 -> MKK4/7 -> JNK -> AP1
- Metals to RAS-ERK signaling pathway (N01408): Metals -> ROS -> RAS -> RAF -> MEK -> ERK -> AP1
- Metals to PI3K signaling pathway (N01409): Metals -> ROS -| PTEN -| PIP3 -> AKT
- Metals to NFKB signaling pathway (N01410): Metals -> ROS -> IKK -> NFKBIA -> NFKB
- Metals to NFKB signaling pathway (N01411): Metals -> ROS -| PTP -| SRC -> ABL -> PKD -> IKK -> NFKBIA -> NFKB
- Metals to HTF-1 signaling pathway (N01412): Metals -> ROS -> HIF1A == ARNT => VEGFA
- Metals to KEAP1-NRF2 signalig pathway (N01413): Metals -> ROS -| KEAP1 -| NRF2 => (HMOX1,NQO1,AKR)

Related pathways
- Oxidative phosphorylation; Metabolism of xenobiotics by cytochrome P450; MAPK signaling pathway; NF-kappa B signaling pathway; HIF-1 signaling pathway; PI3K-Akt signaling pathway; VEGF signaling pathway; Chemical carcinogenesis - receptor activation; Renal cell carcinoma; Prostate cancer; Bladder cancer; Acute myeloid leukemia; Small cell lung cancer; Non-small cell lung cancer; Breast cancer; Hepatocellular carcinoma

References
- Henkler F et al. The role of oxidative stress in carcinogenesis induced by metals and xenobiotics. Cancers (Basel) 2:376-96 (2010) doi:10.3390/cancers2020376
- Lee JC et al. Oxidative stress and metal carcinogenesis. Free Radic Biol Med 53:742-57 (2012) doi:10.1016/j.freeradbiomed.2012.06.002
- Hu Y et al. The Role of Reactive Oxygen Species in Arsenic Toxicity. Biomolecules 10:E240 (2020) doi:10.3390/biom10020240
- Ozturk M et al. Arsenic and Human Health: Genotoxicity, Epigenomic Effects, and Cancer Signaling. Biol Trace Elem Res 10.1007/s12011-021-02719-w (2021) doi:10.1007/s12011-021-02719-w
- Hubaux R et al. Molecular features in arsenic-induced lung tumors. Mol Cancer 12:20 (2013) doi:10.1186/1476-4598-12-20
- Naranmandura H et al. Mitochondria are the main target organelle for trivalent monomethylarsonous acid (MMA(III))-induced cytotoxicity. Chem Res Toxicol 24:1094-103 (2011) doi:10.1021/tx200156k
- Faita F et al. Arsenic-induced genotoxicity and genetic susceptibility to arsenic-related pathologies. Int J Environ Res Public Health 10:1527-46 (2013) doi:10.3390/ijerph10041527
- Sage AP et al. Oncogenomic disruptions in arsenic-induced carcinogenesis. Oncotarget 8:25736-25755 (2017) doi:10.18632/oncotarget.15106
- Jomova K and Valko M. Advances in metal-induced oxidative stress and human disease. Toxicology 283:65-87 (2011) doi:10.1016/j.tox.2011.03.001
- Valko M et al. Free radicals, metals and antioxidants in oxidative stress-induced cancer. Chem Biol Interact 160:1-40 (2006) doi:10.1016/j.cbi.2005.12.009
- Tumolo M et al. Chromium Pollution in European Water, Sources, Health Risk, and Remediation Strategies: An Overview. Int J Environ Res Public Health 17:E5438 (2020) doi:10.3390/ijerph17155438
- Wang Y et al. Carcinogenicity of chromium and chemoprevention: a brief update. Onco Targets Ther 10:4065-4079 (2017) doi:10.2147/OTT.S139262
- Jin X et al. The evaluation of p,p'-DDT exposure on cell adhesion of hepatocellular carcinoma. Toxicology 322:99-108 (2014) doi:10.1016/j.tox.2014.05.002
- Liou GY and Storz P. Reactive oxygen species in cancer. Free Radic Res 44:479-96 (2010) doi:10.3109/10715761003667554
- Murata M et al. Mechanism of oxidative DNA damage induced by carcinogenic 4-aminobiphenyl. Free Radic Biol Med 30:765-73 (2001) doi:10.1016/S0891-5849(01)00463-4
- Title. Pentachlorophenol and Some Related Compounds (2019)
- Zhu BZ and Shan GQ. Potential mechanism for pentachlorophenol-induced carcinogenicity: a novel mechanism for metal-independent production of hydroxyl radicals. Chem Res Toxicol 22:969-77 (2009) doi:10.1021/tx900030v
- McHale CM et al. Current understanding of the mechanism of benzene-induced leukemia in humans: implications for risk assessment. Carcinogenesis 33:240-52 (2012) doi:10.1093/carcin/bgr297
- Scharf P et al. Cellular and Molecular Mechanisms of Environmental Pollutants on Hematopoiesis. Int J Mol Sci 21:E6996 (2020) doi:10.3390/ijms21196996
- Snyder R. Leukemia and benzene. Int J Environ Res Public Health 9:2875-93 (2012) doi:10.3390/ijerph9082875
- Snyder R and Hedli CC. An overview of benzene metabolism. Environ Health Perspect 104 Suppl 6:1165-71 (1996) PMID:9118888
- Kawanishi S et al. The role of metals in site-specific DNA damage with reference to carcinogenesis. Free Radic Biol Med 32:822-32 (2002) doi:10.1016/S0891-5849(02)00779-7
- Das DN et al. Phytotherapeutic approach: a new hope for polycyclic aromatic hydrocarbons induced cellular disorders, autophagic and apoptotic cell death. Toxicol Mech Methods 27:1-17 (2017) doi:10.1080/15376516.2016.1268228
- Shultz CA et al. Specificity of human aldo-keto reductases, NAD(P)H:quinone oxidoreductase, and carbonyl reductases to redox-cycle polycyclic aromatic hydrocarbon diones and 4-hydroxyequilenin-o-quinone. Chem Res Toxicol 24:2153-66 (2011) doi:10.1021/tx200294c
- Penning TM. Human aldo-keto reductases and the metabolic activation of polycyclic aromatic hydrocarbons. Chem Res Toxicol 27:1901-17 (2014) doi:10.1021/tx500298n
- Burczynski ME and Penning TM. Genotoxic polycyclic aromatic hydrocarbon ortho-quinones generated by aldo-keto reductases induce CYP1A1 via nuclear translocation of the aryl hydrocarbon receptor. Cancer Res 60:908-15 (2000)
- Xue W and Warshawsky D. Metabolic activation of polycyclic and heterocyclic aromatic hydrocarbons and DNA damage: a review. Toxicol Appl Pharmacol 206:73-93 (2005) doi:10.1016/j.taap.2004.11.006
- Chen ZH et al. Resveratrol inhibits TCDD-induced expression of CYP1A1 and CYP1B1 and catechol estrogen-mediated oxidative DNA damage in cultured human mammary epithelial cells. Carcinogenesis 25:2005-13 (2004) doi:10.1093/carcin/bgh183
- Rifkind AB. CYP1A in TCDD toxicity and in physiology-with particular reference to CYP dependent arachidonic acid metabolism and other endogenous substrates. Drug Metab Rev 38:291-335 (2006) doi:10.1080/03602530600570107
- Cavalieri EL et al. Molecular origin of cancer: catechol estrogen-3,4-quinones as endogenous tumor initiators. Proc Natl Acad Sci U S A 94:10937-42 (1997) PMID:9380738
- Zhu BT and Conney AH. Functional role of estrogen metabolism in target cells: review and perspectives. Carcinogenesis 19:1-27 (1998) PMID:9472688
- McKillop IH and Schrum LW. Role of alcohol in liver carcinogenesis. Semin Liver Dis 29:222-32 (2009) doi:10.1055/s-0029-1214377
- Gonzalez FJ. Role of cytochromes P450 in chemical toxicity and oxidative stress: studies with CYP2E1. Mutat Res 569:101-10 (2005) doi:10.1016/j.mrfmmm.2004.04.021
- Montalbano AM et al. Cytotoxic and genotoxic effects of the flame retardants (PBDE-47, PBDE-99 and PBDE-209) in human bronchial epithelial cells. Chemosphere 245:125600 (2020) doi:10.1016/j.chemosphere.2019.125600
- Sun HN et al. Regulatory function of peroxiredoxin I on 4-(methylnitrosamino)-1-(3-pyridyl)-1-butanone-induced lung cancer development. Oncol Lett 21:465 (2021) doi:10.3892/ol.2021.12726
- Pluchino LA and Wang HC. Chronic exposure to combined carcinogens enhances breast cell carcinogenesis with mesenchymal and stem-like cell properties. PLoS One 9:e108698 (2014) doi:10.1371/journal.pone.0108698
- Pluchino LA et al. Reactive oxygen species-mediated breast cell carcinogenesis enhanced by multiple carcinogens and intervened by dietary ergosterol and mimosine. Free Radic Biol Med 80:12-26 (2015) doi:10.1016/j.freeradbiomed.2014.12.015
- Moldogazieva NT et al. Reactive Oxygen and Nitrogen Species-Induced Protein Modifications: Implication in Carcinogenesis and Anticancer Therapy. Cancer Res 78:6040-6047 (2018) doi:10.1158/0008-5472.CAN-18-0980
- Kirtonia A et al. The multifaceted role of reactive oxygen species in tumorigenesis. Cell Mol Life Sci 77:4459-4483 (2020) doi:10.1007/s00018-020-03536-5
- Kumari S et al. Reactive Oxygen Species: A Key Constituent in Cancer Survival. Biomark Insights 13:1177271918755391 (2018) doi:10.1177/1177271918755391
- Gao X and Schottker B. Reduction-oxidation pathways involved in cancer development: a systematic review of literature reviews. Oncotarget 8:51888-51906 (2017) doi:10.18632/oncotarget.17128
- Storz P. Reactive oxygen species in tumor progression. Front Biosci 10:1881-96 (2005) doi:10.2741/1667
- Assi M. The differential role of reactive oxygen species in early and late stages of cancer. Am J Physiol Regul Integr Comp Physiol 313:R646-R653 (2017) doi:10.1152/ajpregu.00247.2017
- Storz P et al. Protein kinase Cdelta selectively regulates protein kinase D-dependent activation of NF-kappaB in oxidative stress signaling. Mol Cell Biol 24:2614-26 (2004) doi:10.1128/MCB.24.7.2614-2626.2004
- Nourazarian AR et al. Roles of oxidative stress in the development and progression of breast cancer. Asian Pac J Cancer Prev 15:4745-51 (2014) doi:10.7314/apjcp.2014.15.12.4745
- Zheng F et al. Redox toxicology of environmental chemicals causing oxidative stress. Redox Biol 34:101475 (2020) doi:10.1016/j.redox.2020.101475
